shrprbck1r (ZFIN:ZDB-GENE-080220-52)
Organism: Danio rerio
Type: Gene Ontology causal activity model

Annotated activities:
- shrprbck1r acts causally upstream of or within embryonic cranial skeleton morphogenesis [mutant phenotype: PMID 20956555]
- shrprbck1r acts causally upstream of or within otic vesicle morphogenesis [mutant phenotype: PMID 20956555]